An enzyme

[Reaction]
  aclacinomycin A + O2 = aclacinomycin Y + H2O2

[Reactions in KEGG]
  Aclacinomycin A + Oxygen <=> Aclacinomycin Y + Hydrogen peroxide (R09335)

[Substrates]
  aclacinomycin A; O2

[Products]
  aclacinomycin Y; H2O2

[Pathways]
  Biosynthesis of type II polyketide products (map01057)
  Biosynthesis of secondary metabolites (map01110)

The enzyme described above: aclacinomycin-A oxidase
EC 1.3.3.14
Class: Oxidoreductases > Acting on the CH-CH group of donors > With oxygen as acceptor
Systematic name: aclacinomycin-A:oxygen oxidoreductase
Also called: AknOx (ambiguous); aclacinomycin oxidoreductase (ambiguous)

[Comment]
  A flavoprotein (FAD). This bifunctional enzyme is a secreted flavin-dependent enzyme that is involved in the modification of the terminal sugar residues in the biosynthesis of aclacinomycins. The enzyme utilizes the same active site to catalyse the oxidation of the rhodinose moiety of aclacinomycin N to the cinerulose A moiety of aclacinomycin A (cf. EC 1.1.3.45) and the oxidation of the latter to the L-aculose moiety of aclacinomycin Y.

[Orthologs]
  aclacinomycin-N/aclacinomycin-A oxidase (aknOx, K15949)

[History]
  EC 1.3.3.14 created 2013

[References]
  Yoshimoto A et al. Enzymatic conversion of aclacinomycin A to Y by a specific oxidoreductase in Streptomyces. J Antibiot (Tokyo) 32:472-81 (1979) PMID:528393
  Alexeev I et al. Aclacinomycin oxidoreductase (AknOx) from the biosynthetic pathway of the antibiotic aclacinomycin is an unusual flavoenzyme with a dual active site. Proc Natl Acad Sci U S A 104:6170-5 (2007) PMID:17395717
  Sultana A et al. Structure determination by multiwavelength anomalous diffraction of aclacinomycin oxidoreductase: indications of multidomain pseudomerohedral twinning. Acta Crystallogr D Biol Crystallogr 63:149-59 (2007) PMID:17242508
